(Z)-11-octadecenoic acyl-CoA (cpd35865) in ModelSEED biochemistry

formula C39H64N7O17P3S, charge -4, mass 1027.953; SMILES CCCCCC/C=C\CCCCCCCCCC(=O)SCCNC(=O)CCNC(=O)[C@H](O)C(C)(C)COP(=O)([O-])OP(=O)([O-])OC[C@H]1O[C@@H](n2cnc3c(N)ncnc32)[C@H](O)[C@@H]1OP(=O)([O-])[O-]; InChIKey HEJOXXLSCAQQGQ-SAIINBSPSA-J

Synonyms: (11Z)-octadecenoyl-CoA; (11Z)-octadecenoyl-coenzyme A(4-); (Z)-octadec-11-enoyl CoA; 11cis-octadecenoyl-CoA(4-); 11cis-octadecenoyl-coenzyme A(4-); 3'-phosphonatoadenosine 5'-{3-[(3R)-3-hydroxy-2,2-dimethyl-4-({3-[(2-{[(11Z)-octadec-11-enoyl]sulfanyl}ethyl)amino]-3-oxopropyl}amino)-4-oxobutyl] diphosphate}; cis-11-octadecenoic acyl-CoA; cis-octadec-11-enoic acyl-CoA

MetaCyc CPD-18346; ChEBI 75121

Formed in:
- ATP [inside] + CoA [inside] + H+ [outside] + (Z)-11-octadecenoic acid [outside] <=> PPi [inside] + AMP [inside] + H+ [inside] + (Z)-11-octadecenoic acyl-CoA [inside] (rxn46257)
- NADPH + H+ + (2E,11Z)-octadecenoyl-CoA => NADP + (Z)-11-octadecenoic acyl-CoA (rxn51042)
Consumed in:
- ETF-Oxidized + (Z)-11-octadecenoic acyl-CoA <=> ETF-Reduced + (2E,11Z)-octadecenoyl-CoA (rxn40677, EC 1.3.8.-)
- 1-Palmitoylglycerol 3-phosphate + (Z)-11-octadecenoic acyl-CoA <=> CoA + 1-palmitoyl-2-(11Z-octadecenoyl)-sn-glycerol-3-phosphate (rxn41042)
- 2 NADPH + 2 H+ + (Z)-11-octadecenoic acyl-CoA <=> 2 NADP + CoA + (11Z)-octadec-11-en-1-ol (rxn42745)
- (Z)-11-octadecenoic acylglycerol 3-phosphate + (Z)-11-octadecenoic acyl-CoA <=> CoA + 1,2-(11Z-octadecenoyl)-sn-glycerol-3-phosphate (rxn47373)
- 1-Acyl-sn-glycerol 3-phosphate + (Z)-11-octadecenoic acyl-CoA <=> CoA + 1-(9Z)-octadecenoyl-2-(11Z)-octadecenoyl-sn-glycero-3-phosphate (rxn50684)
- H+ + Malonyl-CoA + (Z)-11-octadecenoic acyl-CoA <=> CoA + CO2 + 3-oxo-(13Z)-eicosenoyl-CoA (rxn51039)
- Cholesterol + (Z)-11-octadecenoic acyl-CoA <=> CoA + cholesteryl (11Z)-octadecenoate (rxn55658)
- H2O + (Z)-11-octadecenoic acyl-CoA => CoA + H+ + (Z)-11-octadecenoic acid (rxn55819)